Immunosuppressive effects of adenosine within the tumor microenvironment
The progress and prospects of targeting the adenosine pathway in cancer immunotherapy. Yuying Yang, et al. Biomark Res. 2025;13(NA). PMC12090549, F4

Immunosuppressive effects of adenosine within the tumor microenvironment. The tumor microenvironment is composed of a diverse array of immune and non-immune cells, each exhibiting distinct expression profiles of functional adenosine receptors and adenosine-generating enzymes, mainly including A2AR, A2BR, CD39, and CD73. Adenosine facilitates tumor immune evasion by impairing protective immune components such as DCs, NK cells, T cells, and neutrophils, while simultaneously promoting the activity of immunosuppressive cells, including Tregs, M2 macrophages, and MDSCs. Targeting the various adenosinergic pathways may effectively reverse the adenosine-mediated immunosuppressive microenvironment. DCs: Dendritic cells; NK cell: Natural killer cell; Treg cells: Regulatory T cells; MDSC: Myeloid-derived suppressor cell; Mø: Macrophage; CAF: Cancer-associated fibroblast

Possible Homo sapiens genes, matched automatically to the figure's text: CXCL12, CD4, TNF, MT-CO2, CD86, CD80
